The Very Long Chain Fatty Acid Elongase (VLCFA-E) Family (TC 8.A.221)

Transporter Classification Database family. Class 8: Accessory Factors Involved in Transport; subclass 8.A: Auxiliary transport proteins. 9 transport systems.

8.A.221.1.1  Elongation of very long chain fatty acids, protein 5 (ELOVL-5) of 299 aas and 7 TMSs. See family description for details (Ferrero et al. 2023).
Example: ELOVL5 of Homo sapiens
Substrates: fatty acid
Protein: ELOVL5 (Q9NYP7) - Very long chain fatty acid elongase 5 - Homo sapiens (Human) - 7 TMS - Endoplasmic reticulum membrane / Multi-pass membrane protein

8.A.221.1.2  Uncharacterized protein of 325 aas and 5 -7 TMSs possibly in a 2 + 3, or 2 + 5 TMS arrangement.
Example: UP of Colletotrichum nupharicola
Substrates: fatty acid
Protein: KAJ0386450.1 - hypothetical protein COL922a_004348 - Colletotrichum nupharicola - 7 TMS

8.A.221.1.3  Uncharacterized protein of 275 aas and 7 TMSs.
Example: UP of Gossypium mustelinum
Protein: TYI95479.1 - hypothetical protein E1A91_D01G001000v1 - Gossypium mustelinum - 7 TMS

8.A.221.1.4  Elongation of very long chain fatty acids protein 6 of 332 aas and 7 TMSs.
Example: ELOVL6 of Holothuria leucospilota
Substrates: fatty acid
Protein: KAJ8037205.1 - Elongation of very long chain fatty acids protein 6 - Holothuria leucospilota - 7 TMS

8.A.221.1.5  Elongation of very long chain fatty acids protein 1, ELOV1 or ELOVL1 or SSC1 of 279 aas and 7 TMSs in a 2 + 5 TMS arrangement. Catalyzes the first and rate-limiting reaction of the four reactions that constitute the long-chain fatty acids elongation cycle (Mueller et al. 2019. This endoplasmic reticulum-bound enzymatic process allows the addition of 2 carbons to the chain of long- and very long-chain fatty acids (VLCFAs) per cycle. It is a condensing enzyme that exhibits activity toward saturated and monounsaturated acyl-CoA substrates, with the highest activity towards C22:0 acyl-CoA. It may participate in the production of both saturated and monounsaturated VLCFAs of different chain lengths that are involved in multiple biological processes as precursors of membrane lipids and lipid mediators. Important for saturated C24:0 and monounsaturated C24:1 sphingolipid synthesis (Ohno et al. 2010). It indirectly inhibits RPE65 via production of VLCFAs. The catalytic reaction catalyzed is: a very-long-chain acyl-CoA + H+ + malonyl-CoA → a very-long-chain 3-oxoacyl-CoA + CO2 + CoA.
Example: Elov1 of Homo sapiens
Protein: ELOVL1 (Q9BW60) - Very long chain fatty acid elongase 1 - Homo sapiens (Human) - 7 TMS - Endoplasmic reticulum membrane / Multi-pass membrane protein

8.A.221.1.6  GNS1/SUR4 family domain-containing protein of 271 aas and 7 TMSs.
Example: GNS1 protein of Ditylenchus destructor
Substrates: fatty acid
Protein: KAI1717536.1 - GNS1/SUR4 family domain-containing protein - Ditylenchus destructor - 7 TMS

8.A.221.1.7  Elongation of fatty acids protein-like protein of 352 aas and 7 or 8 TMSs.
Example: Elov protein of Hyaloscypha sp. PMI_1271
Substrates: fatty acid
Protein: KAH8773178.1 - elongation of fatty acids protein-like protein - Hyaloscypha sp. PMI_1271 - 8 TMS

8.A.221.1.8  Fatty acid elongase, putative of 253 aas and 7 TMSs.
Example: Elov of Trypanosoma cruzi
Substrates: fatty acid
Protein: EKF99199.1 - fatty acid elongase, putative - Trypanosoma cruzi - 7 TMS

8.A.221.1.9  Uncharacterized protein of 304 aas and ~ 7 TMSs.
Example: UP of Nannochloropsis salina
Protein: TFJ87285.1 - hypothetical protein NSK_001617 - Nannochloropsis salina CCMP1776 - 7 TMS